Reaction class: C1b-C2b:*-*:C1b+C2b-C2b+C2b; C1b-C2b:*-*:C1b+C5a-C2b+C5a
KEGG reaction class RC02116 (atom-type changes at the reaction centre, the different atoms and the matched atoms)

Substrate-product pairs
  (2E)-5-Methylhexa-2,4-dienoyl-CoA / 5-Methylhex-4-enoyl-CoA

Reactions
  5-Methylhex-4-enoyl-CoA + FAD <=> (2E)-5-Methylhexa-2,4-dienoyl-CoA + FADH2 (R08092)

Pathways
  Pinene, camphor and geraniol degradation (rn00907)
  Microbial metabolism in diverse environments (rn01120)
